MNXR183178: malonyl-CoA:anthocyanidin-3-O-beta-D-glucoside 6''-O-malonyltransferase

Reaction: malonyl-CoA + Anthocyanidin 3-O-beta-D-glucoside = Anthocyanidin 3-O-(6-O-malonyl-beta-D-glucoside) + CoA
Not balanced or not checked.
Compounds:
- malonyl-CoA (MNXM1106093; chebi:57384), C24H33N7O19P3S, charge -5, SMILES CC(C)(COP(=O)([O-])OP(=O)([O-])OC[C@H]1O[C@@H](N2C=NC3=C2N=CN=C3N)[C@H](O)[C@@H]1OP(=O)([O-])[O-])[C@@H](O)C(=O)NCCC(=O)NCCSC(=O)CC(=O)[O-]
- Anthocyanidin 3-O-beta-D-glucoside (MNXM738239; seedM:cpd19166), C21H18O10*2, charge 0, SMILES [*]C1=CC(C2=C(O[C@@H]3O[C@H](CO)[C@@H](O)[C@H](O)[C@H]3O)C=C3C(=O)C=C(O)C=C3O2)=CC([*])=C1O
- Anthocyanidin 3-O-(6-O-malonyl-beta-D-glucoside) (MNXM726482; keggC:C15540), C24H22O13*, charge 1, SMILES [*]C1=C(O)C=CC(C2=[O+]C3=CC(O)=CC(O)=C3C=C2O[C@@H]2O[C@H](COC(=O)CC(=O)O)[C@@H](O)[C@H](O)[C@H]2O)=C1
- CoA (MNXM727276; chebi:57287), C21H32N7O16P3S, charge -4, SMILES CC(C)(COP(=O)([O-])OP(=O)([O-])OC[C@H]1O[C@@H](N2C=NC3=C2N=CN=C3N)[C@H](O)[C@@H]1OP(=O)([O-])[O-])[C@@H](O)C(=O)NCCC(=O)NCCS

The same reaction in each source database:
- ModelSEED rxn39799 (malonyl-CoA:anthocyanidin-3-O-beta-D-glucoside 6''-O-malonyltransferase): Malonyl-CoA + Anthocyanidin 3-O-beta-D-glucoside = CoA + Anthocyanidin 3-O-(6-O-malonyl-beta-D-glucoside)
